mitogen-activated protein kinase 8 interacting protein 3
KEGG ortholog K04436
Symbol: MAPK8IP3, JIP3

[Pathways]
* MAPK signaling pathway (map04010)

[Diseases]
* Neurodevelopmental disorder with or without variable brain abnormalities (H02862)

[Genes in model organisms]
* Homo sapiens (human): MAPK8IP3
* Mus musculus (house mouse): Mapk8ip3
* Rattus norvegicus (rat): Mapk8ip3
* Danio rerio (zebrafish): mapk8ip3

[References]
* Matsuura H et al. Phosphorylation-dependent scaffolding role of JSAP1/JIP3 in the ASK1-JNK signaling pathway. A new mode of regulation of the MAP kinase cascade. J Biol Chem 277:40703-9 (2002) PMID:12189133
